MNXR148178: CMP-N-acetylneuraminate:1,2-diacyl-3-beta-D-galactosyl-sn-glycerol N-acetylneuraminyltransferase

Reaction: CMP (MNXM1103302) + H(+) (MNXM1) + a 1,2-diacyl-3-[3-(N-acetyl-alpha-D-neuraminyl)-beta-D-galactosyl]-sn-glycerol (MNXM4938) = CMP-N-acetyl-beta-neuraminate (MNXM1103953) + MGDG (MNXM741363)
Mass and charge balanced.
Compounds:
- CMP (MNXM1103302; chebi:60377), C9H12N3O8P, charge -2, SMILES NC1=NC(=O)N([C@@H]2O[C@H](COP(=O)([O-])[O-])[C@@H](O)[C@H]2O)C=C1
- H(+) (MNXM1; mnx:PROTON), H, charge 1, SMILES [H+]
- a 1,2-diacyl-3-[3-(N-acetyl-alpha-D-neuraminyl)-beta-D-galactosyl]-sn-glycerol (MNXM4938; chebi:57832), C22H32NO18*2, charge -1, SMILES [*]C(=O)OC[C@H](CO[C@@H]1O[C@H](CO)[C@H](O)[C@H](O[C@]2(C(=O)[O-])C[C@H](O)[C@@H](NC(C)=O)[C@H]([C@H](O)[C@H](O)CO)O2)[C@H]1O)OC([*])=O
- CMP-N-acetyl-beta-neuraminate (MNXM1103953; chebi:57812), C20H29N4O16P, charge -2, SMILES CC(=O)N[C@H]1[C@H]([C@H](O)[C@H](O)CO)O[C@](OP(=O)([O-])OC[C@H]2O[C@@H](N3C=CC(N)=NC3=O)[C@H](O)[C@@H]2O)(C(=O)[O-])C[C@@H]1O
- MGDG (MNXM741363; seedM:cpd12371), C11H16O10*2, charge 0, SMILES [*]C(=O)OC[C@H](CO[C@@H]1O[C@H](CO)[C@H](O)[C@H](O)[C@H]1O)OC([*])=O
EC numbers: 2.4.99.5 (Transferred entry: 2.4.3.5)

The same reaction in each source database:
- ModelSEED rxn06388 (CMP-N-acetylneuraminate:1,2-diacyl-3-beta-D-galactosyl-sn-glycerol N-acetylneuraminyltransferase; CMP-N-acetylneuraminate:1,2-diacyl-3-beta-D-galactosyl-sn-glycerol; N-acetylneuraminyltransferase; R03468): CMP-N-acetylneuraminate + MGDG = CMP + H+ + 1,2-Diacyl-3-[3-(alpha-D-N-acetylneuraminyl)-beta-D-galactosyl]-sn- glycerol
